Drug: Clindamycin phosphate hydrate (JAN)
KEGG drug D10531

Properties
- Formula: C18H34ClN2O8PS. H2O
- Exact mass: 522.1568
- Mol weight: 522.98

Efficacy
- Antibacterial, Protein biosynthesis inhibitor

Targets
- 50S ribosomal subunit

Pathways of the targets
- Ribosome (ko03010)

Class
- Antibacterial
- DG01578  Lincosamide antibiotic

Classification
- Anatomical Therapeutic Chemical (ATC) classification > D DERMATOLOGICALS > D10 ANTI-ACNE PREPARATIONS > D10A ANTI-ACNE PREPARATIONS FOR TOPICAL USE > D10AF Antiinfectives for treatment of acne > D10AF01 Clindamycin
- Anatomical Therapeutic Chemical (ATC) classification > G GENITO URINARY SYSTEM AND SEX HORMONES > G01 GYNECOLOGICAL ANTIINFECTIVES AND ANTISEPTICS > G01A ANTIINFECTIVES AND ANTISEPTICS, EXCL. COMBINATIONS WITH CORTICOSTEROIDS > G01AA Antibiotics > G01AA10 Clindamycin
- Anatomical Therapeutic Chemical (ATC) classification > J ANTIINFECTIVES FOR SYSTEMIC USE > J01 ANTIBACTERIALS FOR SYSTEMIC USE > J01F MACROLIDES, LINCOSAMIDES AND STREPTOGRAMINS > J01FF Lincosamides > J01FF01 Clindamycin
- Drug groups > Antibacterial > DG01578  Lincosamide antibiotic > DG00435  Clindamycin
- Antimicrobials > Antibacterials > Protein biosynthesis inhibitor > Lincosamide

Comment
- Semisynthetic lincosamide
- Active form of prodrug: Clindamycin
- ATC code: D10AF01 G01AA10 J01FF01
- Chemical structure group: DG00435
- Product (DG00435): D00277<US> D01073<JP/US> D01990<US> D02132<JP/US>
- Product (mixture): D10602<JP/US> D11084<US> D12969<US>

Cross-references
- PubChem: 254741493
